Equation: 4-demethylwyosine(37) in tRNA(Phe) + S-adenosyl-L-methionine = 4-demethyl-7-[(3S)-3-amino-3-carboxypropyl]wyosine(37) in tRNA(Phe) + S-methyl-5'-thioadenosine + H(+)
Left side:
- 4-demethylwyosine(37) in tRNA(Phe): GENERIC:10164; reactive part 4-demethylwyosine residue (CHEBI:64315, position 37)
- S-adenosyl-L-methionine [S-adenosyl-L-methionine zwitterion]: CHEBI:59789; formula C15H23N6O5S, charge 1; SMILES C[S+](CC[C@H]([NH3+])C(=O)[O-])C[C@H]1O[C@@H](n2cnc3c(N)ncnc32)[C@H](O)[C@@H]1O
Right side:
- 4-demethyl-7-[(3S)-3-amino-3-carboxypropyl]wyosine(37) in tRNA(Phe): GENERIC:10378; reactive part 4-demethyl-7-[(3S)-3-amino-3-carboxypropyl]wyosine 5'-phosphate residue (CHEBI:73550, position 37)
- S-methyl-5'-thioadenosine [5'-S-methyl-5'-thioadenosine]: CHEBI:17509; formula C11H15N5O3S, charge 0; SMILES CSC[C@H]1O[C@@H](n2cnc3c(N)ncnc32)[C@H](O)[C@@H]1O
- H(+) [hydron]: CHEBI:15378; formula H, charge 1; SMILES [H+]
Reaction SMILES (left to right): *O[C@H]1[C@@H](O)[C@H](N2/C=N\C3=C2N=C2NC(C)=CN2C3=O)O[C@@H]1COP(*)(=O)[O-].C[S+](CC[C@H]([NH3+])C(=O)[O-])C[C@H]1O[C@@H](N2C=NC3=C2N=CN=C3N)[C@H](O)[C@@H]1O>>*O[C@H]1[C@@H](O)[C@H](N2C=NC3=C2N/C2=N/C(C)=C(/CC[C@H]([NH3+])C(=O)[O-])N2C3=O)O[C@@H]1COP(*)(=O)[O-].CSC[C@H]1O[C@@H](N2C=NC3=C2N=CN=C3N)[C@H](O)[C@@H]1O.[H+]
Status: approved, chemically balanced.

Enzymes curated in Swiss-Prot (12 proteins, 12 organisms):
- Homo sapiens (Human): TYW2 (Q53H54; experimental; PMID:22761755)
- Methanocaldococcus jannaschii (strain ATCC 43067 / DSM 2661 / JAL-1 / JCM 10045 / NBRC 100440) (Methanococcus jannaschii): taw2 (Q58952; experimental; PMID:19717466)
- Pyrococcus horikoshii (strain ATCC 700860 / DSM 12428 / JCM 9974 / NBRC 100139 / OT-3): taw2 (O58523; experimental; PMID:19717466)
- Saccharomyces cerevisiae (strain ATCC 204508 / S288c) (Baker's yeast): TRM12 (Q04235; experimental; PMID:16642040)
- Arabidopsis thaliana (Mouse-ear cress): At4g04670 (Q8W4K1)
- Bos taurus (Bovine): TYW2 (Q58D65; by similarity)
- Danio rerio (Zebrafish) (Brachydanio rerio): tyw2 (Q0P466; by similarity)
- Macaca fascicularis (Crab-eating macaque) (Cynomolgus monkey): TYW2 (Q4R3U8; by similarity)
- Mus musculus (Mouse): Tyw2 (Q8BG71; by similarity)
- Oryza sativa subsp. japonica (Rice): Os07g0515000 (Q8H4D4)
- Rattus norvegicus (Rat): Tyw2 (Q4V8B8; by similarity)
- Schizosaccharomyces pombe (strain 972 / ATCC 24843) (Fission yeast): trm12 (Q09832)

Literature: PMID:22761755, PMID:19717466

Enzyme classification: EC 2.5.1.114, tRNA(Phe) (4-demethylwyosine(37)-C(7)) aminocarboxypropyltransferase
Gene Ontology function: GO:0102522 tRNA 4-demethylwyosine alpha-amino-alpha-carboxypropyltransferase activity
Cross-references: MetaCyc RXN-14518; KEGG R10611
Rhea entry RHEA:36355.
